Pathway figure: Conservation between the Drosophila and the mammalian JAK/STAT pathway and their commonalities in inducing systemic and localized immune response and tissue growth
Paper: Regenerative Inflammation: Lessons from Drosophila Intestinal Epithelium in Health and Disease. Stavria Panayidou, et al. Pathogens. 2013 Jun;2(2):209-231. PMC4235722, F2
Candidate Drosophila melanogaster genes, from OCR of the figure and alias matching: upd2, upd3, et, Socs36E, Stat92E, sc, TotA
Candidate Homo sapiens genes, from OCR of the figure and alias matching: IL6R, IFNAR1, IFNAR2, SOCS3, PIAS3
Candidate Mus musculus genes, from OCR of the figure and alias matching: Ifnar1, Ifnar2, Socs3, Stat1, Stat3, Pias3, sc

Caption: Conservation between the Drosophila and the mammalian JAK/STAT pathway and their commonalities in inducing systemic and localized immune response and tissue growth. Activation of the Drosophila JAK/STAT pathway by the Upd (Upd, Upd2 and Upd3) cytokines has critical roles in many developmental processes, as well as in immune responses. The JAK/STAT pathways in mammals can be activated by different ligands (e.g., IL-6 and IFNs) that induce distinct signaling cascades. IL-6 binding to its receptor induces innate immunity and tissue growth and maintenance, similarly to the activation of the Drosophila JAK/STAT signaling by the Upds. JAK/STAT activation by IFNs promotes antiviral activities. Rectangles of the same colors indicate the homology between the components of Drosophila and mammalian JAK/STAT pathway components. Components in italics i.e., the Eye Transformer (ET), PIAS, PIAS3, SOCS36E and SOCS3 are negative regulators acting at the point of the pathway where they are placed. AMPs: Antimicrobial Peptides; ET: Eye Transformer; JAK: Janus Kinase; IFNAR: Interferon-α/β Receptor; PIAS: Protein Inhibitor of Activated STAT; SC: Stem Cell; STAT: Signal Transducer and Activator of Transcription; SOCS: Suppressor of Cytokine Signaling; TEPs: Thiolester Proteins; Upd: Unpaired.
